L-tryptophan degradation via pyruvate pathway in Escherichia coli (strain 55989 / EAEC)

Class: Amino-acid degradation

Sub-pathway: indole and pyruvate from L-tryptophan
Step 1 of 1: Tryptophanase, gene tnaA (EC55989_4178), UniProt B7L853, EC 4.1.99.1
  L-tryptophan + H2O = indole + pyruvate + NH4(+) [RHEA:19553]
  Cofactors: pyridoxal 5'-phosphate
  Evidence for the pathway: by sequence model
